2-Hydroxy-dAMP (cpd21209) in ModelSEED biochemistry

formula C10H12N5O7P, charge -2, mass 347.0; SMILES Nc1[nH]c(=O)nc2c1ncn2[C@H]1C[C@H](O)[C@@H](COP(=O)([O-])[O-])O1; InChIKey GEQDRKVFKBSPSW-KVQBGUIXSA-L

Synonyms: 2'-deoxy-2-hydroxy-5'-O-phosphonatoadenosine; 2'-deoxy-2-oxo-5'-O-phosphonato-3-hydroadenosine; 2'-deoxyisoguanosine monophosphate(2-); 2-HO-dAMP(2-); 2-OH-dAMP; 2-OH-dAMP(2-); 2-hydroxy-2'-deoxyadenosine 5'-monophosphate; 2-oxo-dAMP

KEGG C19970; MetaCyc CPD-13852; ChEBI 63212

Formed in:
- H2O + 2-Hydroxy-dATP => PPi + H+ + 2-Hydroxy-dAMP (rxn16674, EC 3.6.1.56)
- H2O + 2-hydroxy-dATP => PPi + H+ + 2-Hydroxy-dAMP (rxn18184, EC 3.6.1.56)
- H2O + 2-oxo-dADP => Phosphate + H+ + 2-Hydroxy-dAMP (rxn50360)